KNL1 (Homo sapiens): relations recorded in Comparative Toxicogenomics Database
Pathway Commons computed the links between genes from records about chemicals. Many just mean that two genes share a chemical or a treatment in the cited papers.

KNL1 has its expression controlled by INS [PMID 28628672]; NOG [PMID 27188386].
KNL1 has its state changed by AQP7 [PMID 11972053, 32406909]; AQP9 [PMID 11972053, 19341753, 32406909]; AS3MT [PMID 28537708, 32406909]; CTSL [PMID 23968587, 32406909]; GSTO1 [PMID 16930657, 32406909]; PNP [PMID 12928150, 19248796, 32406909]; SLCO1B1 [PMID 16479312, 32406909].
KNL1 is affected by 17beta-hydroxy-17-methylestra-4,9,11-trien-3-one [PMID 17010196]; 2,2',4,4'-Tetrabromodiphenyl ether [PMID 31173147]; 3,4-dichloroaniline [PMID 24172598]; 3-isobutyl-1-methyl-7H-xanthine [PMID 28628672]; FR900359 [PMID 37730182]; MeIQx [PMID 20816883]; N(alpha)-methyl-L-tryptophan [PMID 31054353]; N-Nitrosopyrrolidine [PMID 32234424]; Resveratrol [PMID 19167446]; acrylamide [PMID 32763439]; aflatoxin M1 [PMID 30928695]; all-trans-retinoic acid [PMID 33167477]; aristolochic acid A [PMID 33212167]; arsenite(3-) [PMID 32406909]; benzo[a]pyrene diol epoxide I [PMID 19150397, 20382639]; bisphenol A [PMID 25181051, 28628672, 29275510, 34947998]; butanal [PMID 26079696]; caffeine [PMID 35688186]; calcitriol [PMID 21592394]; cobalt dichloride [PMID 19320972]; copper(II) sulfate [PMID 19549813]; coumestrol [PMID 19167446]; cyclosporin A [PMID 21632981]; deguelin [PMID 33512557]; dexamethasone [PMID 28628672].
KNL1 is affected by diallyl trisulfide [PMID 34995734]; dicrotophos [PMID 28302478]; disodium selenite [PMID 24383545]; diuron [PMID 24172598]; dorsomorphin [PMID 27188386]; doxorubicin [PMID 29803840, 30031762]; fenpyroximate [PMID 33512557]; folic acid [PMID 24657277]; geldanamycin [PMID 26705709]; indometacin [PMID 28628672]; ivermectin [PMID 32959892]; lead(0) [PMID 28903495]; leflunomide [PMID 28988120]; lucanthone [PMID 21148553]; methotrexate [PMID 24657277]; paracetamol [PMID 22230336]; pentanal [PMID 26079696]; perfluorononanoic acid [PMID 32588087]; picoxystrobin [PMID 33512557]; progesterone [PMID 21795739]; propanal [PMID 26079696]; quercetin [PMID 21632981]; rotenone [PMID 33512557]; sodium arsenite [PMID 29301061]; sunitinib [PMID 31533062].
KNL1 is affected by testosterone [PMID 21592394]; thimerosal [PMID 27188386]; trichostatin A [PMID 26272509, 27188386]; triclosan [PMID 30510588]; valproic acid [PMID 23179753, 25064622, 25979313, 27188386, 28001369, 29154799]; vorinostat [PMID 27188386].
KNL1 is in a complex with G3BP1.